Relations of Homo sapiens NCKIPSD in Comparative Toxicogenomics Database, through Pathway Commons
Gene-to-gene relations here were derived automatically, often by joining two papers through a shared chemical. They need not mean that one gene acts on the other.

NCKIPSD has its expression controlled by PPARA [PMID 19710929].
NCKIPSD has its state changed by OGA.
NCKIPSD is affected by 2-methylcholine [PMID 21179406]; Arsenic Trioxide [PMID 27829220]; FR900359 [PMID 37730182]; aflatoxin B1 [PMID 22100608, 27153756]; aristolochic acid A [PMID 33212167]; benzo[a]pyrene [PMID 27901495, 32234424]; bisphenol A [PMID 25181051, 36232920]; butan-1-ol [PMID 29432896]; caffeine [PMID 35688186]; copper(II) sulfate [PMID 19549813]; cyclosporin A [PMID 20106945]; diazinon [PMID 22964155]; dicrotophos [PMID 28302478]; doxorubicin [PMID 29803840]; enzyme inhibitor [PMID 23301498]; ivermectin [PMID 32959892]; pirinixic acid [PMID 19710929]; quercetin [PMID 21632981].